MNXR130147: streptopain

Reaction: AG-3-nitrotyrosine + 2-Aminobenzoyl-FIK = 2-Aminobenzoyl-FIKAG-3-nitrotyrosine + H2O
Not balanced or not checked.
Compounds:
- AG-3-nitrotyrosine (MNXM162303; sabiorkM:26027)
- 2-Aminobenzoyl-FIK (MNXM165713; sabiorkM:26062)
- 2-Aminobenzoyl-FIKAG-3-nitrotyrosine (MNXM165714; sabiorkM:26063)
- H2O (WATER; mnx:WATER), H2O, charge 0, SMILES [H]O[H]
EC numbers: 3.4.22.10 (streptopain)

The same reaction in each source database:
- SABIO-RK 10910: H2O + 2-Aminobenzoyl-FIKAG-3-nitrotyrosine = AG-3-nitrotyrosine + 2-Aminobenzoyl-FIK
